ZEB1
Organism: Homo sapiens
Identifier: P37275
Protein name: Zinc finger E-box-binding homeobox 1

Regulation collected from pathway and interaction resources:
- SMAD3 (SMAD family member 3) inhibits ZEB1 [ACSN, Cui2007, HPRD, NetPath, SPIKE, Wang; PMID 11074002, 16831886, 18832382, 19208835, 20731704, 21317430, 9389648, 12743038]
- ATM (Serine-protein kinase ATM) activates ZEB1 [PhosphoSite, REACH, RLIMS-P, SIGNOR, Sparser; PMID 25086746, 31275381, 33808323]
- FBXO45 (F-box/SPRY domain-containing protein 1) inhibits ZEB1 [SIGNOR; PMID 25460509]
- MYCBP2+SKP1 complex inhibits ZEB1 [SIGNOR; PMID 25460509]
- SMARCA4 (SWI/SNF-related matrix-associated actin-dependent regulator of chromatin subfamily A member 4) activates ZEB1 [SIGNOR; PMID 20418909]
- Signalling regulators without a cited paper, each activates ZEB1: PARP1 [Wang]; SUFU [Cui2007, Wang]
- NFKB1 complex induces transcription of ZEB1 [ExTRI, NTNU.Curated; PMID 16862183, 23318438, 23584475]
- NFKB1+NFKB2 complex induces transcription of ZEB1 [ExTRI, NTNU.Curated; PMID 16862183, 23318438, 23584475]
- NFKB1+REL complex induces transcription of ZEB1 [ExTRI, NTNU.Curated; PMID 16862183, 23318438, 23584475]
- NFKB1+RELA complex induces transcription of ZEB1 [ExTRI, NTNU.Curated; PMID 16862183, 23318438, 23584475]
- NFKB1+RELB complex induces transcription of ZEB1 [ExTRI, NTNU.Curated; PMID 16862183, 23318438, 23584475]
- NFKB2 complex induces transcription of ZEB1 [ExTRI, NTNU.Curated; PMID 16862183, 23318438, 23584475]
- NFKB2+REL complex induces transcription of ZEB1 [ExTRI, NTNU.Curated; PMID 16862183, 23318438, 23584475]
- NFKB2+RELA complex induces transcription of ZEB1 [ExTRI, NTNU.Curated; PMID 16862183, 23318438, 23584475]
- NFKB2+RELB complex induces transcription of ZEB1 [ExTRI, NTNU.Curated; PMID 16862183, 23318438, 23584475]
- REL complex induces transcription of ZEB1 [ExTRI, NTNU.Curated; PMID 16862183, 23318438, 23584475]
- RELA complex induces transcription of ZEB1 [ExTRI, NTNU.Curated; PMID 16862183, 23318438, 23584475]
- RELA+RELB complex induces transcription of ZEB1 [ExTRI, NTNU.Curated; PMID 16862183, 23318438, 23584475]
- RELB complex induces transcription of ZEB1 [ExTRI, NTNU.Curated; PMID 16862183, 23318438, 23584475]
- REL+RELA complex induces transcription of ZEB1 [ExTRI, NTNU.Curated; PMID 16862183, 23318438, 23584475]
- REL+RELB complex induces transcription of ZEB1 [ExTRI, NTNU.Curated; PMID 16862183, 23318438, 23584475]
- ETS1 (Protein C-ets-1) induces transcription of ZEB1 [ARACNe-GTEx, ExTRI, NTNU.Curated, PAZAR, DoRothEA confidence D; PMID 17615296, 21317430]
- LBX1 (Transcription factor LBX1) induces transcription of ZEB1 [ExTRI, NTNU.Curated, SIGNOR; PMID 19651985, 23943797]
- RELA (Transcription factor p65) induces transcription of ZEB1 [ExTRI, NTNU.Curated; PMID 16862183, 23584475]
- SNAI1 (Zinc finger protein SNAI1) induces transcription of ZEB1 [ExTRI, NTNU.Curated; PMID 12161443, 21317430]
- AR (Androgen receptor) regulates transcription of ZEB1 [HTRIdb; PMID 20610535]
- CTNNB1 (Catenin beta-1) induces transcription of ZEB1 [Pavlidis2021; PMID 22080605]
- E2F1 (Transcription factor E2F1) induces transcription of ZEB1 [PAZAR, TFactS, DoRothEA confidence A; PMID 17655524]
- EP300 (Histone acetyltransferase p300) induces transcription of ZEB1 [ENCODE-distal, TRRUST; PMID 16804902]
- ERG (Transcriptional regulator ERG) induces transcription of ZEB1 [TRRUST, DoRothEA confidence D; PMID 21747944]
- ESR1 (Estrogen receptor) induces transcription of ZEB1 [TRRUST, DoRothEA confidence D; PMID 22391641]
- FLYWCH1 (FLYWCH-type zinc finger-containing protein 1) represses transcription of ZEB1 [GOA; PMID 30097457]
- FOXP3 (Forkhead box protein P3) regulates transcription of ZEB1 [HTRIdb; PMID 20554955]
- GATA3 (Trans-acting T-cell-specific transcription factor GATA-3) induces transcription of ZEB1 [ExTRI, NTNU.Curated, PAZAR, TRRUST, DoRothEA confidence A; PMID 20731704]
- GLI2 (Transcription activator GLI2) induces transcription of ZEB1 [NTNU.Curated; PMID 23890107]
- GRHL2 (Grainyhead-like protein 2 homolog) represses transcription of ZEB1 [SIGNOR; PMID 23814079]
- HOXA5 (Homeobox protein Hox-A5) induces transcription of ZEB1 [ExTRI, NTNU.Curated; PMID 23943797]
- KAT2B (Histone acetyltransferase KAT2B) represses transcription of ZEB1 [TRRUST; PMID 22384255]
- LMO2 (Rhombotin-2) represses transcription of ZEB1 [ExTRI, NTNU.Curated, TRRUST; PMID 20731704]
- PCGF2 (Polycomb group RING finger protein 2) represses transcription of ZEB1 [TRRUST, DoRothEA confidence D; PMID 23474752]
- PGR (Progesterone receptor) induces transcription of ZEB1 [ExTRI, NTNU.Curated; PMID 21079000]
- PRDM14 (PR domain zinc finger protein 14) regulates transcription of ZEB1 [HOCOMOCO, PAZAR, DoRothEA confidence C; PMID 20953172]
- SALL4 (Sal-like protein 4) induces transcription of ZEB1 [HOCOMOCO, SIGNOR, TRRUST, DoRothEA confidence A; PMID 23954296]
- SATB2 (DNA-binding protein SATB2) induces transcription of ZEB1 [Pavlidis2021; PMID 28167342]
- SIX1 (Homeobox protein SIX1) induces transcription of ZEB1 [ExTRI, NTNU.Curated; PMID 23943797]
- TCF7L2 (Transcription factor 7-like 2) induces transcription of ZEB1 [NTNU.Curated, Pavlidis2021; PMID 22080605]
- TWIST1 (Twist-related protein 1) induces transcription of ZEB1 [ExTRI, NTNU.Curated; PMID 21317430]
- ZEB2 (Zinc finger E-box-binding homeobox 2) represses transcription of ZEB1 [GOA; PMID 24769727]
- hsa-miR-200c targets the mRNA of ZEB1 [miR2Disease, miRDeathDB, miRTarBase, miRecords, ncRDeathDB; PMID 21527937, 18381893, 18483486, 19839049, 19854497, 20049172, 21049046, 21294122, 21389093, 21867514, 22012804, 22247255, 22407310, 22569286, 22735571, 23318420, 23497265, 23754305, 23765923, 23869586, 24127332, 24615544, 25502084, 27930974, 28334634, 33045679, 19502803, 25391656]
- hsa-miR-200b-3p targets the mRNA of ZEB1 [miR2Disease, miRTarBase, miRecords, ncRDeathDB; PMID 18376396, 18411277, 18829540, 19839049, 19854497, 21049046, 21389093, 21874049, 22247255, 23318420, 23408168, 25411357, 27307751, 27373709, 28028835, 34018840, 37681509, 25391656]
- hsa-miR-200a-3p targets the mRNA of ZEB1 [miR2Disease, miRTarBase, miRecords, ncRDeathDB; PMID 18376396, 18381893, 18829540, 19703993, 19854497, 21049046, 21389093, 21874049, 23381389, 24127332, 25391656]
- hsa-miR-429 targets the mRNA of ZEB1 [miR2Disease, miRTarBase, ncRDeathDB; PMID 18829540, 19854497, 22247255, 26472725, 32306838, 24633485, 25640197]
- hsa-miR-141-3p targets the mRNA of ZEB1 [miR2Disease, miRTarBase; PMID 19854497, 22012804, 25502084, 26160158]
- hsa-miR-101-3p targets the mRNA of ZEB1 [miRTarBase; PMID 24677166, 27429852, 28109909]
- hsa-miR-150 targets the mRNA of ZEB1 [miRTarBase; PMID 23013135, 23765923, 35402187]
- hsa-miR-205-5p targets the mRNA of ZEB1 [miRTarBase, miRecords; PMID 18376396, 22555458, 27082508]
- hsa-miR-200c-5p targets the mRNA of ZEB1 [miRDeathDB, ncRDeathDB; PMID 21527937, 25391656]
- hsa-miR-655-3p targets the mRNA of ZEB1 [miRTarBase; PMID 23690952, 33902589]
- hsa-miR-1236-3p targets the mRNA of ZEB1 [miRTarBase; PMID 24573236]
- hsa-miR-130b-3p targets the mRNA of ZEB1 [miRTarBase; PMID 22847613]
- hsa-miR-133a-3p targets the mRNA of ZEB1 [miRTarBase; PMID 26902265]
- hsa-miR-139 targets the mRNA of ZEB1 [miRTarBase; PMID 32641995]
- hsa-miR-142-3p targets the mRNA of ZEB1 [miRTarBase; PMID 37403081]
- hsa-miR-142-5p targets the mRNA of ZEB1 [miRTarBase; PMID 23342264]
- hsa-miR-144-3p targets the mRNA of ZEB1 [miRTarBase; PMID 27785072]
- hsa-miR-183 targets the mRNA of ZEB1 [miRTarBase; PMID 24277930]
- hsa-miR-199b-5p targets the mRNA of ZEB1 [miRTarBase; PMID 31705138]
- hsa-miR-200a-5p targets the mRNA of ZEB1 [ncRDeathDB; PMID 25391656]
- hsa-miR-200b* targets the mRNA of ZEB1 [ncRDeathDB; PMID 25391656]
- hsa-miR-216a-3p targets the mRNA of ZEB1 [ncRDeathDB; PMID 24958806]
- hsa-miR-216a-5p targets the mRNA of ZEB1 [ncRDeathDB; PMID 24958806]
- hsa-miR-23b-3p targets the mRNA of ZEB1 [miRTarBase, ncRDeathDB; PMID 23844063]
- hsa-miR-23b-5p targets the mRNA of ZEB1 [ncRDeathDB; PMID 23844063]
- hsa-miR-326 targets the mRNA of ZEB1 [miRTarBase; PMID 33913391]
- hsa-miR-34a* targets the mRNA of ZEB1 [miRTarBase; PMID 34102608]
- hsa-miR-494-3p targets the mRNA of ZEB1 [miRTarBase; PMID 23105110]
- hsa-miR-539-5p targets the mRNA of ZEB1 [miRTarBase; PMID 23105110]
- hsa-miR-590-3p targets the mRNA of ZEB1 [miRTarBase; PMID 26556542]
- hsa-miR-591 targets the mRNA of ZEB1 [miRTarBase; PMID 23807165]
- hsa-miR-639 targets the mRNA of ZEB1 [miRTarBase; PMID 31843451]
- hsa-miR-96 targets the mRNA of ZEB1 [miRTarBase; PMID 24277930]
- Small molecules without a cited paper, each acts on ZEB1: 31703 [CancerDrugsDB]
- Phosphorylation at Ser585 by ATM [PhosphoSite, REACH, RLIMS-P, SIGNOR, Sparser; PMID 25086746, 31275381, 33808323]
- Binding partners, no direction known: CAV1 [Cui2007, Wang]; CTBP1 [Cui2007, HINT, HPRD, IntAct, SPIKE, Wang; PMID 10359772, 10567582, 31041561, 33961781, 35016035, 35271311]; CTBP2 [HINT, HPRD, SPIKE; PMID 10567582, 12714599, 35271311, 9724649, 16713569]; DRAP1 [HPRD, SPIKE; PMID 9418848, 16713569]; GAB2 [Cui2007, Wang]; SMAD2 [CancerCellMap, Cui2007, HPRD, NetPath, SPIKE, Wang; PMID 12743038]; STXBP1 [Cui2007, Wang]

Intercellular roles and location: intracellular, transmembrane
NetPath pathways: Transforming growth factor beta (TGF-beta) receptor